dTDP-rhamnose synthesis

A scenario is the conversion of a defined substrate into a defined product. Each reaction list is pooled over the scenarios named above it and their alternative paths, so a single conversion may use only some of its reactions.

Scenario: Glucose1P to dTDP rhamnose
  H+ + Glucose-1-phosphate + TTP <=> PPi + dTDPglucose (EC 2.7.7.24)
  dTDPglucose => H2O + dTDP-4-oxo-6-deoxy-D-glucose (EC 4.2.1.46)
  dTDP-4-oxo-6-deoxy-D-glucose <=> dTDP-4-oxo-L-rhamnose (EC 5.1.3.13)
  NADP + dTDP-rhamnose <=> NADPH + H+ + dTDP-4-oxo-L-rhamnose (EC 1.1.1.133)